# Integrin alphav-beta6 complex
Organism: Mus musculus
Complex Portal accession: CPX-3132
Also called: alpha-v/beta-6 integrin complex; αvβ6 integrin complex
Assembly: Heterodimer

Cell adhesion, bi-directional signaling receptor which functions as a link between the extra-cellular matrix and the cytoskeleton. Receptor for fibronectin and cytotactin. It recognizes the sequence R-G-D in its ligands. Internalisation of integrin alpha-V/beta-6 via clathrin-mediated endocytosis promotes carcinoma cell invasion.

Properties: Heterodimer of an alpha and a beta subunit. The alpha subunit is composed of an heavy and a light chain linked by a disulfide bond. The ligand-binding site forms in a region at the intersection of the integrin alpha-chain beta-propeller and the betaI domain, with the alpha chain being central in determining ligand specificity.

Gene Ontology: alphav-beta6 integrin complex (GO:0034685); transmembrane signaling receptor activity (GO:0004888); integrin-mediated signaling pathway (GO:0007229); cell-matrix adhesion (GO:0007160)

Components:
1. Itgav (Integrin alpha-V, UniProt P43406), 1 copy
2. Itgb6 (Integrin beta-6, UniProt Q9Z0T9), 1 copy

Evidence: biological system reconstruction evidence based on inference from background scientific knowledge used in manual assertion (ECO:0005547)
References: PMID 12297042, PMID 19693543